Relations of Homo sapiens SNORD44 in Comparative Toxicogenomics Database, through Pathway Commons

SNORD44 is affected by (-)-epigallocatechin 3-gallate [PMID 22079256]; 17beta-estradiol [PMID 31614463]; bisphenol A [PMID 26248216, 29275510]; paracetamol [PMID 22230336]; potassium chromate [PMID 22079256]; valproic acid [PMID 29154799].